One subsystem of iECABU_c1320, a genome-scale metabolic model of Escherichia coli ABU 83972: 121 reactions and 85 genes.

reaction | equation | compartment | EC | gene rule | PMID
Silver transport out via proton antiport | Silver [cytosol] + H+ [extracellular space] => Silver [extracellular space] + H+ [cytosol] | several | - | cusC and cusF and cusB and cusA | -
Aerobactin reductase | 2 Aerobactin + FADH2 => 2 Aerobactin minus Fe3 + FAD + 2 Fe2+ + 2 H+ | cytosol | - | - | -
Aerobactin secretion (to periplasm) | Aerobactin minus Fe3 [cytosol] + H+ [periplasm] => Aerobactin minus Fe3 [periplasm] + H+ [cytosol] | several | - | - | -
Iron (Fe+2) transport out via proton antiport (periplasm) | Fe2+ [cytosol] + H+ [periplasm] => Fe2+ [periplasm] + H+ [cytosol] | several | - | fieF | -
Iron (II) transport via ABC system (periplasm) | ATP [cytosol] + Fe2+ [periplasm] + H2O [cytosol] => ADP [cytosol] + Fe2+ [cytosol] + H+ [cytosol] + Phosphate [cytosol] | several | - | feoB | -
Iron (II) transport in via proton symport (periplasm) | Fe2+ [periplasm] + H+ [periplasm] => Fe2+ [cytosol] + H+ [cytosol] | several | - | mntH | -
Ferroxidase | 4 Fe2+ + 4 H+ + O2 => 4 Iron (Fe3+) + 2 H2O | periplasm | 1.16.3.1 | cueO | -
Iron (III) transport via ABC system (periplasm to cytoplasm) | ATP [cytosol] + Iron (Fe3+) [periplasm] + H2O [cytosol] => ADP [cytosol] + Iron (Fe3+) [cytosol] + H+ [cytosol] + Phosphate [cytosol] | several | 3.6.3.30 | - | -
Iron (+2) transport in via permease (no H+) | Fe2+ [periplasm] => Fe2+ [cytosol] | several | - | zupT | -
Aerobactin reductase | 2 Aerobactin + Reduced FMN => 2 Aerobactin minus Fe3 + 2 Fe2+ + FMN + 2 H+ | cytosol | - | - | -
Aerobactin reductase | 2 Aerobactin + Reduced riboflavin => 2 Aerobactin minus Fe3 + 2 Fe2+ + 2 H+ + Riboflavin | cytosol | - | - | -
Aerobactin Fe-loading reaction (spontaneous) | Aerobactin minus Fe3 + Iron (Fe3+) => Aerobactin | extracellular space | - | none (spontaneous) | -
Calcium (Ca+2) transport out via proton antiport (periplasm) | Calcium [cytosol] + H+ [periplasm] => Calcium [periplasm] + H+ [cytosol] | several | - | chaA | -
Calcium / sodium antiporter (1:1) | Calcium [cytosol] + Sodium [periplasm] <=> Calcium [periplasm] + Sodium [cytosol] | several | - | yrbG | -
Chloride transport out via proton antiport (2:1) (periplasm) | 2 Chloride [periplasm] + H+ [cytosol] => 2 Chloride [cytosol] + H+ [periplasm] | several | - | eriC or clcB | -
Coprogen(Fe(III)) reductase | 2 Coprogen + FADH2 => 2 Coprogen unloaded (no Fe(III)) + FAD + 2 Fe2+ + 2 H+ | cytosol | - | - | -
Coprogen unloaded secretion | Coprogen unloaded (no Fe(III)) [cytosol] + H+ [periplasm] => Coprogen unloaded (no Fe(III)) [periplasm] + H+ [cytosol] | several | - | - | -
Coprogen unloaded secretion (extracellular) | Coprogen unloaded (no Fe(III)) [periplasm] + H+ [periplasm] => Coprogen unloaded (no Fe(III)) [extracellular space] + H+ [cytosol] | several | - | - | -
Coprogen Fe-loading reaction (spontaneaous) | Coprogen unloaded (no Fe(III)) + Iron (Fe3+) => Coprogen | extracellular space | - | none (spontaneous) | -
Coprogen(Fe(III)) reductase | 2 Coprogen + Reduced FMN => 2 Coprogen unloaded (no Fe(III)) + 2 Fe2+ + FMN + 2 H+ | cytosol | - | - | -
Coprogen(Fe(III)) reductase | 2 Coprogen + Reduced riboflavin => 2 Coprogen unloaded (no Fe(III)) + 2 Fe2+ + 2 H+ + Riboflavin | cytosol | - | - | -
Copper (Cu +1) ABC transporter (periplasm) | ATP [cytosol] + Cu+ [cytosol] + H2O [cytosol] => ADP [cytosol] + Cu+ [periplasm] + H+ [cytosol] + Phosphate [cytosol] | several | 3.6.3.54 | copA | -
Cuprous Oxidase (Cu+1) | 4 Cu+ + 4 H+ + O2 => 4 Copper + 2 H2O | periplasm | 1.16.3 | cueO | -
Copper transport in via permease (no H+) | Copper [periplasm] => Copper [cytosol] | several | - | zupT | -
Copper (Cu+2) ABC transporter (periplasm) | ATP [cytosol] + Copper [cytosol] + H2O [cytosol] => ADP [cytosol] + Copper [periplasm] + H+ [cytosol] + Phosphate [cytosol] | several | 3.6.3.4 | zntA | -
Cyanide sulfurtransferase (periplasmic) | Hydrogen cyanide + Thiosulfate => H+ + Sulfite + Thiocyanate | periplasm | 2.8.1.1 | pspE | -
Fe-enterobactin transport via ABC system (periplasm) | ATP [cytosol] + Fe-enterobactin [periplasm] + H2O [cytosol] => ADP [cytosol] + Fe-enterobactin [cytosol] + H+ [cytosol] + Phosphate [cytosol] | several | 3.6.3.34 | fepB and fepC and fepD and fepG | -
Enterochelin Esterase (Fe containing) | Fe-enterobactin + 3 H2O => 3 2,3-dihydroxybenzoylserine + Iron (Fe3+) + 3 H+ | cytosol | - | fes | -
Fe-enterobactin reduction (Fe(III)-unloading) | FADH2 + 2 Fe-enterobactin => 2 Enterochelin + FAD + 2 Fe2+ + 2 H+ | cytosol | - | - | -
Enterochelin Esterase | Enterochelin + 3 H2O => 3 2,3-dihydroxybenzoylserine + 3 H+ | cytosol | 3.1.1 | fes | -
Glycosyl transferase | Enterochelin + UDPglucose => Enterobactin monoglycosylated + H+ + UDP | cytosol | - | iroB | -
Glycosyl transferase | Enterobactin monoglycosylated + UDPglucose => H+ + Salmochelin-S4 + UDP | cytosol | - | iroB | -
Enterobactin hydrolase | Enterochelin + H2O => 2-3-dihydroxybenzoylserine trimer | cytosol | - | fes | -
Fe-enterobactin reduction (Fe(III)-unloading) | 2 Fe-enterobactin + Reduced FMN => 2 Enterochelin + 2 Fe2+ + FMN + 2 H+ | cytosol | - | - | -
Fe-enterobactin reduction (Fe(III)-unloading) | 2 Fe-enterobactin + Reduced riboflavin => 2 Enterochelin + 2 Fe2+ + 2 H+ + Riboflavin | cytosol | - | - | -
Enterochelin transport (secretion periplasm) | Enterochelin [periplasm] + H+ [periplasm] => Enterochelin [extracellular space] + H+ [cytosol] | several | - | tolC | -
Enterobactin Fe(III) binding (spontaneous) | Enterochelin + Iron (Fe3+) => Fe-enterobactin | extracellular space | - | none (spontaneous) | -
FMNH2-dependent monooxygenase | Reduced FMN + Isethionic acid + O2 => FMN + Glycolaldehyde + H2O + H+ + Sulfite | cytosol | 1.14.14.5 | ssuD | -
FMNH2-dependent monooxygenase (methanesulfonate) | Reduced FMN + Methanesulfonate + O2 => Formaldehyde + FMN + H2O + H+ + Sulfite | cytosol | 1.14.14.34, 1.14.14.5 | ssuD | -
Ferroxamine transport via ABC system (periplasm) | ATP [cytosol] + Generic ferrioxamine-Fe-III [periplasm] + H2O [cytosol] => ADP [cytosol] + Generic ferrioxamine-Fe-III [cytosol] + H+ [cytosol] + Phosphate [cytosol] | several | - | fhuB and fhuC and fhuD | -
Ferroxamine reductase | FADH2 + 2 Generic ferrioxamine-Fe-III => FAD + 2 Fe2+ + 2 Ferroxamine minus Fe(3) + 2 H+ | cytosol | - | fhuF | -
Ferroxamine (minus Fe3) secretion (to periplasm) | Ferroxamine minus Fe(3) [cytosol] + H+ [periplasm] => Ferroxamine minus Fe(3) [periplasm] + H+ [cytosol] | several | - | - | -
Ferroxamine (minus Fe3) secretion (to extracellular) | Ferroxamine minus Fe(3) [periplasm] + H+ [periplasm] => Ferroxamine minus Fe(3) [extracellular space] + H+ [cytosol] | several | - | - | -
Ferroxamine Fe3-loading reaction (spontaneous) | Iron (Fe3+) + Ferroxamine minus Fe(3) => Generic ferrioxamine-Fe-III | extracellular space | - | none (spontaneous) | -
Ferroxamine reductase | 2 Generic ferrioxamine-Fe-III + Reduced FMN => 2 Fe2+ + 2 Ferroxamine minus Fe(3) + FMN + 2 H+ | cytosol | - | fhuF | -
Ferroxamine reductase | 2 Generic ferrioxamine-Fe-III + Reduced riboflavin => 2 Fe2+ + 2 Ferroxamine minus Fe(3) + 2 H+ + Riboflavin | cytosol | - | fhuF | -
FMNH2-dependent monooxygenase (ethanesulfonate) | Ethanesulfonate + Reduced FMN + O2 => Acetaldehyde + FMN + H2O + H+ + Sulfite | cytosol | - | ssuD | -
FMNH2-dependent monooxygenase (butanesulfonate) | Butanesulfonate + Reduced FMN + O2 => Butanal + FMN + H2O + H+ + Sulfite | cytosol | 1.14.14.5 | ssuD | -
FMNH2-dependent monooxygenase (sulfoacetate) | Reduced FMN + O2 + Sulfoacetate => FMN + Glyoxylate + H2O + H+ + Sulfite | cytosol | - | ssuD | -
Iron transport from ferric-dicitrate via ABC system (periplasm) | ATP [cytosol] + Fe(III)dicitrate [periplasm] + H2O [cytosol] => ADP [cytosol] + 2 Citrate [cytosol] + Iron (Fe3+) [cytosol] + H+ [cytosol] + Phosphate [cytosol] | several | - | fecB and fecC and fecD and fecE | -
Ferric 2,3-dihydroxybenzoylserine transport via ABC system (periplasm) | ATP [cytosol] + Ferric 2,3-dihydroxybenzoylserine [periplasm] + H2O [cytosol] => ADP [cytosol] + Ferric 2,3-dihydroxybenzoylserine [cytosol] + H+ [cytosol] + Phosphate [cytosol] | several | - | fepB and fepC and fepD and fepG | -
Release of Fe(III) from ferric 2,3-dihydroxybenzoylserine | Ferric 2,3-dihydroxybenzoylserine => 2,3-dihydroxybenzoylserine + Iron (Fe3+) | cytosol | - | - | -
Ferric-dicitrate transport via ABC system (periplasm) | ATP [cytosol] + Fe(III)hydroxamate [periplasm] + H2O [cytosol] => ADP [cytosol] + Fe(III)hydroxamate [cytosol] + H+ [cytosol] + Phosphate [cytosol] | several | - | fhuB and fhuC and fhuD | -
Fe(III)hydroxamate reductase | FADH2 + 2 Fe(III)hydroxamate => FAD + 2 Fe2+ + 2 Fe(III)hydoxamate, unloaded + 2 H+ | cytosol | - | - | -
Fe(III)hydroxamate unloaded secretion | Fe(III)hydoxamate, unloaded [cytosol] + H+ [periplasm] => Fe(III)hydoxamate, unloaded [periplasm] + H+ [cytosol] | several | - | - | -
Fe(III)hydroxamate unloaded secretion (extracellular) | Fe(III)hydoxamate, unloaded [periplasm] + H+ [periplasm] => Fe(III)hydoxamate, unloaded [extracellular space] + H+ [cytosol] | several | - | - | -
Fe(III) hydroxamate Fe-loading reaction (spontaneaous) | Iron (Fe3+) + Fe(III)hydoxamate, unloaded => Fe(III)hydroxamate | extracellular space | - | none (spontaneous) | -
Fe(III)hydroxamate reductase | 2 Fe(III)hydroxamate + Reduced FMN => 2 Fe2+ + 2 Fe(III)hydoxamate, unloaded + FMN + 2 H+ | cytosol | - | - | -
Fe(III)hydroxamate reductase | 2 Fe(III)hydroxamate + Reduced riboflavin => 2 Fe2+ + 2 Fe(III)hydoxamate, unloaded + 2 H+ + Riboflavin | cytosol | - | - | -
Ferrichrome transport via ABC system (periplasm) | ATP [cytosol] + Ferrichrome [periplasm] + H2O [cytosol] => ADP [cytosol] + Ferrichrome [cytosol] + H+ [cytosol] + Phosphate [cytosol] | several | 3.6.3.34 | fhuB and fhuC and fhuD | -
Ferrichrome reductase | FADH2 + 2 Ferrichrome => FAD + 2 Fe2+ + 2 Ferrichrome minus Fe(III) + 2 H+ | cytosol | - | - | -
Ferrichrome (minus Fe) secretion (to periplasm) | Ferrichrome minus Fe(III) [cytosol] + H+ [periplasm] => Ferrichrome minus Fe(III) [periplasm] + H+ [cytosol] | several | - | - | -
Ferrichrome (minus Fe) secretion (to extracellular) | Ferrichrome minus Fe(III) [periplasm] + H+ [periplasm] => Ferrichrome minus Fe(III) [extracellular space] + H+ [cytosol] | several | - | - | -
Ferrichrome Fe(III)-loading reaction (spontaneous) | Iron (Fe3+) + Ferrichrome minus Fe(III) => Ferrichrome | extracellular space | - | none (spontaneous) | -
Ferrichrome reductase | 2 Ferrichrome + Reduced FMN => 2 Fe2+ + 2 Ferrichrome minus Fe(III) + FMN + 2 H+ | cytosol | - | - | -
Ferrichrome reductase | 2 Ferrichrome + Reduced riboflavin => 2 Fe2+ + 2 Ferrichrome minus Fe(III) + 2 H+ + Riboflavin | cytosol | - | - | -
Hydrogen sulfide oxidation | Hydrogen sulfide + 2 O2 => 2 H+ + Sulfate | cytosol | - | - | -
Mercury (Hg+2) ABC transporter (periplasm) | ATP [cytosol] + H2O [cytosol] + Mercury charged 2 [cytosol] => ADP [cytosol] + H+ [cytosol] + Mercury charged 2 [periplasm] + Phosphate [cytosol] | several | - | zntA | -
Mercury (Hg+2) transport out via proton antiport (periplasm) | H+ [periplasm] + Mercury charged 2 [cytosol] => H+ [cytosol] + Mercury charged 2 [periplasm] | several | - | fieF | -
Magnesium (Mg+2) transport in/out via proton antiport (periplasm) | 2 H+ [cytosol] + Magnesium [periplasm] <=> 2 H+ [periplasm] + Magnesium [cytosol] | several | - | - | -
Magnesium (+2) transport in via diffusion | Magnesium [periplasm] => Magnesium [cytosol] | several | - | corA | -
Magnesium (Mg+2) ABC transporter (ubtake, periplasm) | ATP [cytosol] + H2O [cytosol] + Magnesium [periplasm] => ADP [cytosol] + H+ [cytosol] + Magnesium [cytosol] + Phosphate [cytosol] | several | 3.6.3.2 | mgtA | -
Molybdate transport via ABC system (periplasm) | ATP [cytosol] + H2O [cytosol] + Molybdate [periplasm] => ADP [cytosol] + H+ [cytosol] + Molybdate [cytosol] + Phosphate [cytosol] | several | 3.6.3.29 | (modA and modB and modC) or (cysA and cysU and cysW and ECABU_c44220) or (cysA and cysP and cysU and cysW) | -
Nitrious oxide transport (diffusion) | Nitrous oxide [periplasm] <=> Nitrous oxide [cytosol] | several | - | none (spontaneous) | -
Ammonia reversible transport (periplasm) | Ammonium [periplasm] <=> Ammonium [cytosol] | several | - | amtB (can also be spontaneous) | -
Sodium proton antiporter (H:NA is 1.5) (periplasm) | 3 H+ [periplasm] + 2 Sodium [cytosol] => 3 H+ [cytosol] + 2 Sodium [periplasm] | several | - | nhaB | -
Sodium proton antiporter (H:NA is 2) (periplasm) | 2 H+ [periplasm] + Sodium [cytosol] => 2 H+ [cytosol] + Sodium [periplasm] | several | - | nhaA | -
Sodium transport out via proton antiport (cytoplasm to periplasm) | H+ [periplasm] + Sodium [cytosol] => H+ [cytosol] + Sodium [periplasm] | several | - | mdfA or chaA | -
O2 transport via diffusion (periplasm) | O2 [periplasm] <=> O2 [cytosol] | several | - | none (spontaneous) | -
Phosphate reversible transport via symport (periplasm) | H+ [periplasm] + Phosphate [periplasm] <=> H+ [cytosol] + Phosphate [cytosol] | several | - | pitB | -
Phosphate transport via ABC system (uptake, periplasm) | ATP [cytosol] + H2O [cytosol] + Phosphate [periplasm] => ADP [cytosol] + H+ [cytosol] + 2 Phosphate [cytosol] | several | 3.6.3.27 | pstA and pstB and pstC and pstS | -
NO transport (diffusion) | Nitric oxide [periplasm] <=> Nitric oxide [cytosol] | several | - | none (spontaneous) | -
Sulfate transport via ABC system (periplasm) | ATP [cytosol] + H2O [cytosol] + Sulfate [periplasm] => ADP [cytosol] + H+ [cytosol] + Phosphate [cytosol] + Sulfate [cytosol] | several | 3.6.3.25 | (cysA and cysP and cysU and cysW) or (modA and modB and modC) or (cysA and cysU and cysW and ECABU_c44220) | -
Selenite transport via proton symport (periplasm) | H+ [periplasm] + Selenite [periplasm] => H+ [cytosol] + Selenite [cytosol] | several | - | cysA and cysP and cysU and cysW | -
Selenate glutathione reductase | 4 Reduced glutathione + 2 H+ + Selenite => Selenodiglutathione + Oxidized glutathione + 3 H2O | cytosol | - | - | -
Selenate glutathione reductase II | Selenodiglutathione + H+ + NADPH => Glutathiolselenolate + Reduced glutathione + NADP+ | cytosol | - | - | -
Selenate glutathione reductase III | Glutathiolselenolate + NADPH => Reduced glutathione + NADP+ + Selenide | cytosol | - | - | -
Arsenate reductase | Arsenate + 2 Reduced glutathione => Arsenite + Oxidized glutathione + H2O | cytosol | 1.20.4.1 | arsC and ECABU_c12780 | -
SO2 transport via diffusion (periplasm) | Sulfur dioxide [periplasm] <=> Sulfur dioxide [cytosol] | several | - | none (spontaneous) | -
Sulfate transport in via proton symport (periplasm to cytoplasm) | H+ [periplasm] + Sulfate [periplasm] => H+ [cytosol] + Sulfate [cytosol] | several | - | ychM | -
Selenate transport via proton symport (periplasm) | 2 H+ [periplasm] + Selenate [periplasm] => 2 H+ [cytosol] + Selenate [cytosol] | several | - | cysA and cysP and cysU and cysW | -
Selenate reductase | Menaquinol 8 + Selenate => H2O + Menaquinone 8 + Selenite | cytosol | - | ynfE and ECABU_c17831 and ynfG and ynfH | -
Thiosulfate transport via ABC system (periplasm) | ATP [cytosol] + H2O [cytosol] + Thiosulfate [periplasm] => ADP [cytosol] + H+ [cytosol] + Phosphate [cytosol] + Thiosulfate [cytosol] | several | 3.6.3.25 | (cysA and cysP and cysU and cysW) or (cysA and cysU and cysW and ECABU_c44220) | -
Tungstate transport via ABC system (periplasm) | ATP [cytosol] + H2O [cytosol] + Tungstate [periplasm] => ADP [cytosol] + H+ [cytosol] + Phosphate [cytosol] + Tungstate [cytosol] | several | 3.6.3.55 | modA and modB and modC | -
Salmochelin S4 Fe III binding spontaneous | Iron (Fe3+) + Salmochelin-S4 => Salmochelin-S4-Fe-III | extracellular space | - | none (spontaneous) | -
Salmochelin S4 Fe III transport via ABC system periplasm | ATP [cytosol] + H2O [cytosol] + Salmochelin-S4-Fe-III [periplasm] => ADP [cytosol] + H+ [cytosol] + Phosphate [cytosol] + Salmochelin-S4-Fe-III [cytosol] | several | - | fepB and fepC and fepD and fepG | -
Salmochelin s2 Fe III sequestration | Iron (Fe3+) + Salmochelin-S2 => Salmochelin-S2-Fe-III | extracellular space | - | none (spontaneous) | -
Salmochelin s2 Fe III import | H+ [periplasm] + Salmochelin-S2-Fe-III [extracellular space] => H+ [cytosol] + Salmochelin-S2-Fe-III [periplasm] | several | - | iroN | -
Salmochelin s2 Fe III transport via ABC system periplasm | ATP [cytosol] + H2O [cytosol] + Salmochelin-S2-Fe-III [periplasm] => ADP [cytosol] + H+ [cytosol] + Phosphate [cytosol] + Salmochelin-S2-Fe-III [cytosol] | several | - | fepB and fepC and fepD and fepG | -
Cadmium (Cd+2) ABC transporter (periplasm) | ATP [cytosol] + Cadmium [cytosol] + H2O [cytosol] => ADP [cytosol] + Cadmium [periplasm] + H+ [cytosol] + Phosphate [cytosol] | several | 3.6.3.46, 3.6.3.3 | zntA | -
Cadmium (+2) transport in via permease (no H+) | Cadmium [periplasm] => Cadmium [cytosol] | several | - | zupT | -
Cadmium (Cd+2) transport out via proton antiport (periplasm) | Cadmium [cytosol] + H+ [periplasm] => Cadmium [periplasm] + H+ [cytosol] | several | - | fieF or ybgR | -
Cobalt (Co+2) ABC transporter (periplasm) | ATP [cytosol] + Co2+ [cytosol] + H2O [cytosol] => ADP [cytosol] + Co2+ [periplasm] + H+ [cytosol] + Phosphate [cytosol] | several | - | zntA | -
Cobalt transport in via permease (no H+) | Co2+ [periplasm] => Co2+ [cytosol] | several | - | zupT or corA | -
Cobalt (Co+2) transport out via proton antiport (periplasm) | Co2+ [cytosol] + H+ [periplasm] => Co2+ [periplasm] + H+ [cytosol] | several | - | ybgR or fieF | -
Potassium ABC transporter (periplasm) | ATP [cytosol] + H2O [cytosol] + Potassium [periplasm] => ADP [cytosol] + H+ [cytosol] + Potassium [cytosol] + Phosphate [cytosol] | several | 3.6.3.10, 3.6.3.12 | (kdpA and kdpB and kdpC) or (kdpA and kdpB and kdpC and ECABU_c07500) | -
Potassium transport out via proton antiport (periplasm) | H+ [periplasm] + Potassium [cytosol] => H+ [cytosol] + Potassium [periplasm] | several | - | chaA or mdfA or kefB or kefC | -
Potassium transport in via proton symport (periplasm) | H+ [periplasm] + Potassium [periplasm] => H+ [cytosol] + Potassium [cytosol] | several | - | (sapD and trkA and trkH) or kch or kup | -
Manganese (Mn+2) transport out via proton antiport (periplasm) | H+ [periplasm] + Manganese [cytosol] => H+ [cytosol] + Manganese [periplasm] | several | - | fieF or ybgR | -
Manganese transport in via permease (no H+) | Manganese [periplasm] => Manganese [cytosol] | several | - | zupT | -
Manganese Mn2 transport via ABC system periplasm | ATP [cytosol] + H2O [cytosol] + Manganese [periplasm] => ADP [cytosol] + H+ [cytosol] + Manganese [cytosol] + Phosphate [cytosol] | several | 3.6.3.35 | sitA and sitB and sitC and ECABU_c16300 | -
Nickle (Ni+2) ABC transporter (periplasm) | ATP [cytosol] + H2O [cytosol] + Nickel [cytosol] => ADP [cytosol] + H+ [cytosol] + Nickel [periplasm] + Phosphate [cytosol] | several | 3.6.3.24 | zntA | -
Nickel (+2) transport in via permease (no H+) | Nickel [periplasm] => Nickel [cytosol] | several | - | corA | -
Nickle (Ni+2) transport out via proton antiport (periplasm) | H+ [periplasm] + Nickel [cytosol] => H+ [cytosol] + Nickel [periplasm] | several | - | fieF or ybgR | -
Nickel transport via ABC system (uptake, periplasm) | ATP [cytosol] + H2O [cytosol] + Nickel [periplasm] => ADP [cytosol] + H+ [cytosol] + Nickel [cytosol] + Phosphate [cytosol] | several | 3.6.3.24 | (nikA and nikB and nikC and nikD and nikE) or mgtA | -
Nitrite transport in via proton symport, reversible (periplasm) | H+ [periplasm] + Nitrite [periplasm] <=> H+ [cytosol] + Nitrite [cytosol] | several | - | nirC or narK | -
Nitrate transport in via nitrite antiport (periplasm) | Nitrite [cytosol] + Nitrate [periplasm] => Nitrite [periplasm] + Nitrate [cytosol] | several | - | narK | -
Zinc (Zn+2) ABC transporter, efflux (periplasm) | ATP [cytosol] + H2O [cytosol] + Zinc [cytosol] => ADP [cytosol] + H+ [cytosol] + Phosphate [cytosol] + Zinc [periplasm] | several | 3.6.3.5 | zntA | -
Zinc transport in via permease (no H+) | Zinc [periplasm] => Zinc [cytosol] | several | - | zupT | -
Zinc (Zn+2) transport out via proton antiport (periplasm) | H+ [periplasm] + Zinc [cytosol] => H+ [cytosol] + Zinc [periplasm] | several | - | fieF or ybgR | -
Zinc (Zn+2) transport via ABC system (periplasm) | ATP [cytosol] + H2O [cytosol] + Zinc [periplasm] => ADP [cytosol] + H+ [cytosol] + Phosphate [cytosol] + Zinc [cytosol] | several | 3.6.3.5 | znuA and znuB and znuC | -

Subsystem: Inorganic Ion Transport and Metabolism